Candidate Homo sapiens genes, from OCR of the figure and alias matching: ATF7IP, SETDB1, TRIM28, ME3

Caption: SETDB1‐mediated gene regulation. SETDB1 stabilized by ATF7IP and works with TRIM28 for H3K9me3 mediated gene suppression (top panel). In SETDB1‐depleted cells, aberrant activation of endogenous retroviral sequences (ERVs) leads to the generation of double‐stranded RNAs or DNA (dsRNA/dsDNA), resulting in the activation of the cGAS‐STING pathway or Mda5/RIG‐I‐like receptor (RLR) signaling pathway. This promotes type I interferon‐driven inflammatory responses and interferon‐stimulated genes, eventually leading to apoptosis. Figures were created with BioRender.com
Paper: The Role of Histone Methyltransferase SETDB1 in Normal and Malignant Hematopoiesis. Yu‐Hsuan Chang, et al. Cancer Sci. 2025 Sep;116(9). PMC12400047, F2
Pathway figure: SETDB1‐mediated gene regulation
